MNXR176056: RXN-11478.c

Reaction: H(+) + a (2E)-enoylglutaryl-[acp] methyl ester + NADPH = NADP(+) + a glutaryl-[acp] methyl ester
Mass and charge balanced.
Compounds:
- H(+) (MNXM1; mnx:PROTON), H, charge 1, SMILES [H+]
- a (2E)-enoylglutaryl-[acp] methyl ester (MNXM727019; metacycM:Enoylglutaryl-ACP-methyl-esters), C20H31N3O11PS*2, charge -1, SMILES [*]N[C@@H](COP(=O)([O-])OCC(C)(C)[C@@H](O)C(=O)NCCC(=O)NCCSC(=O)/C=C/CC(=O)OC)C([*])=O
- NADPH (MNXM738702; chebi:57783), C21H26N7O17P3, charge -4, SMILES NC(=O)C1=CN([C@@H]2O[C@H](COP(=O)([O-])OP(=O)([O-])OC[C@H]3O[C@@H](N4C=NC5=C4N=CN=C5N)[C@H](OP(=O)([O-])[O-])[C@@H]3O)[C@@H](O)[C@H]2O)C=CC1
- NADP(+) (MNXM5; chebi:58349), C21H25N7O17P3, charge -3, SMILES NC(=O)C1=CC=C[N+]([C@@H]2O[C@H](COP(=O)([O-])OP(=O)([O-])OC[C@H]3O[C@@H](N4C=NC5=C4N=CN=C5N)[C@H](OP(=O)([O-])[O-])[C@@H]3O)[C@@H](O)[C@H]2O)=C1
- a glutaryl-[acp] methyl ester (MNXM727159; metacycM:Glutaryl-ACP-methyl-esters), C20H33N3O11PS*2, charge -1, SMILES [*]N[C@@H](COP(=O)([O-])OCC(C)(C)[C@@H](O)C(=O)NCCC(=O)NCCSC(=O)CCCC(=O)OC)C([*])=O
EC numbers: 1.3.1.10 (enoyl-[acyl-carrier-protein] reductase (NADPH, Si-specific))

The same reaction in each source database:
- ModelSEED rxn21859 (RXN-11478.c): NADPH + H+ + Enoylglutaryl-ACP-methyl-esters = NADP + Glutaryl-ACP-methyl-esters
- ModelSEED rxn38334 (RXN-11478.d): NADPH + H+ + Enoylglutaryl-ACP-methyl-esters = NADP + Glutaryl-ACP-methyl-esters
